A lipid-related gene of Rattus norvegicus (LIPID MAPS Proteome Database).

Similarity: Contains SEC7 domain
KEGG pathways: Endocytosis
GO function: ARF guanyl-nucleotide exchange factor activity (IBA); phospholipid binding (IEA)
GO process: neuron differentiation (IBA); positive regulation of GTPase activity (IBA); regulation of ARF protein signal transduction (IEA)
GO component: cell junction (IBA); dendrite (IEA); neuronal cell body (IEA)
Domains: PH_dom-spectrin-type; Pleckstrin homology domain; Pleckstrin homology-like domain; Sec7 domain; Sec7 domain, alpha orthogonal bundle

This is Psd2, pleckstrin and Sec7 domain containing 2 (Rattus norvegicus).